Benzenaminium, 4,4'-(3-oxo-1,5-pentanediyl)bis(N,N-dimethyl-N-2-propenyl-), Dibromide
Bos taurus, Comparative Toxicogenomics Database, MeSH D002093

Benzenaminium, 4,4'-(3-oxo-1,5-pentanediyl)bis(N,N-dimethyl-N-2-propenyl-), Dibromide results in decreased activity of protein:
- ACHE (PMID 32795450)

Effects on cell and tissue processes:
- Benzenaminium, 4,4'-(3-oxo-1,5-pentanediyl)bis(N,N-dimethyl-N-2-propenyl-), Dibromide results in decreased cholinesterase activity, in Plasma (PMID 32795450)
